IGH (Homo sapiens): relations recorded in Comparative Toxicogenomics Database
Pathway Commons computed the links between genes from records about chemicals. Many just mean that two genes share a chemical or a treatment in the cited papers.

IGH has its state changed by ABCB1 [PMID 23896426, 25728017]; ABCG2 [PMID 23896426, 37660740]; ALAD [PMID 16341691, 19515364, 20510440, 23896426, 30025905, 30081045]; ALDH2 [PMID 23896426, 28212632]; ATOX1 [PMID 23896426, 32278528]; ATP7A [PMID 11350187, 14985339, 15467011, 15923132, 21336677, 23345593 and 5 more]; ATP7B [PMID 16549536, 23896426, 24368744, 24522273, 32278528]; BACH1 [PMID 23896426, 36096218]; CA1 [PMID 23720494, 23896426]; CLDN3 [PMID 23053666, 23896426]; CLDN4 [PMID 23053666, 23896426]; EGF [PMID 1502195, 23896426]; ESR1 [PMID 23896426, 31689473]; GCLC [PMID 23896426]; GCLM [PMID 23896426, 25728017]; GSTT1 [PMID 23896426, 25728017]; HECTD4 [PMID 23896426, 28212632]; HSPA1B [PMID 16513158, 23896426]; IFNA1 [PMID 16005709, 23896426]; IFNA13 [PMID 16005709, 23896426]; IFNG [PMID 19306086, 23896426]; IL1A [PMID 1502195, 9278552, 23896426]; IL1B [PMID 1502195, 23896426]; IL6 [PMID 16513158, 20471814, 21333594, 23896426]; LEP [PMID 10965932, 23896426].
IGH has its state changed by MCOLN1 [PMID 20864526, 23896426]; MIR182 [PMID 22045813, 23896426]; MIR183 [PMID 22045813, 23896426]; MIR96 [PMID 22045813, 23896426]; MT1A [PMID 22995156, 23896426]; MT2A [PMID 20303360, 21328412, 22005883, 23896426]; MTHFR [PMID 23896426, 24583748]; MYL2 [PMID 23896426, 28212632]; NBDY [PMID 23720494, 23896426]; NGB [PMID 19154338, 23896426]; PPCDC [PMID 23720494, 23896426]; PSEN1 [PMID 21239495, 23896426]; SCO1 [PMID 21563821, 23896426]; SCO2 [PMID 21563821, 23345593, 23896426]; SELENBP1 [PMID 23720494, 23896426]; SLC11A2 [PMID 12388109, 19306086, 22562489, 23896426, 25483413, 28904291]; SLC30A1 [PMID 18615482, 23896426]; SLC30A2 [PMID 17065149, 17126599, 17349999, 19494234, 19496757, 23896426]; SLC30A3 [PMID 17349999, 23896426]; SLC30A5 [PMID 17234632, 23896426]; SLC30A8 [PMID 16984975, 23896426]; SLC31A1 [PMID 23896426, 25594011, 32278528]; SLC31A2 [PMID 23896426, 24522273]; SLC39A1 [PMID 11301334, 12888280, 14525987, 15322118, 17126599, 23896426 and 1 more]; SLC39A14 [PMID 23896426, 28904291].
IGH has its state changed by SLC39A4 [PMID 12801924, 14709598, 15322118, 17126599, 17202136, 23896426]; SLC39A6 [PMID 12839489, 17126599, 18272141, 23896426]; SLC39A8 [PMID 18390834, 22345571, 23896426, 26102734, 34822840]; SLC47A1 [PMID 23896426, 27871888]; SLC47A2 [PMID 23896426, 27871888]; SLC4A7 [PMID 17687451, 23896426]; SLC8A1 [PMID 10329968, 23896426]; SMIM1 [PMID 23720494, 23896426]; STIM1 [PMID 23896426, 24953315]; TNF [PMID 7532385, 16513158, 19306086, 22345571, 23896426]; TRPC1 [PMID 23896426, 24953315]; TRPM7 [PMID 23896426, 30770447, 32080757]; TRPV5 [PMID 23896426, 23968883]; TRPV6 [PMID 21146870, 23896426, 23968883]; VDR [PMID 19515364, 20692022, 23433214, 23896426].
IGH is affected by Arsenic [PMID 25325195]; CGP 52608 [PMID 28238834]; Copper; Zinc deficiency; aflatoxin B1 [PMID 27153756]; cadmium atom; etoposide [PMID 28624474]; lead(0); nickel atom; permethrin [PMID 28624474]; valproic acid [PMID 29154799].
IGH is in a complex with BRD4; RORA.